# LONG_FE_DN

Organism: Arabidopsis thaliana
Source: PlantGSEA

Down-Genes affected in wild-type plants by –Fe.--Microarry analysis of wild-type and pye-1 mutants after 24 hours of exposure to +Fe or –Fe media. (Table S3 PubmedID:20675571)

Global population increases and climate change underscore the need for better comprehension of how plants acquire and process nutrients such as iron. Using cell type-specific transcriptional profiling, we identified a pericycle-specific iron deficiency response and a bHLH transcription factor, POPEYE (PYE), that may play an important role in this response. Functional analysis of PYE suggests that it positively regulates growth and development under iron-deficient conditions. Chromatin immunoprecipitation-on-chip analysis and transcriptional profiling reveal that PYE helps maintain iron homeostasis by regulating the expression of known iron homeostasis genes and other genes involved in transcription, development, and stress response. PYE interacts with PYE homologs, including IAA-Leu Resistant3 (ILR3), another bHLH transcription factor that is involved in metal ion homeostasis. Moreover, ILR3 interacts with a third protein, BRUTUS (BTS), a putative E3 ligase protein, with metal ion binding and DNA binding domains, which negatively regulates the response to iron deficiency. PYE and BTS expression is also tightly coregulated. We propose that interactions among PYE, PYE homologs, and BTS are important for maintaining iron homeostasis under low iron conditions

Genes (121):
- ABCI8 (ATP binding cassette protein 1)
- AGD11 (ARF-GAP domain 11)
- AGP3 (arabinogalactan protein 3)
- ARGOS (auxin-regulated gene involved in organ size)
- ASN1 (glutamine-dependent asparagine synthase 1)
- AT1G03010 (Phototropic-responsive NPH3 family protein)
- AT1G06990 (GDSL-like Lipase/Acylhydrolase superfamily protein)
- AT1G15330 (Cystathionine beta-synthase (CBS) protein)
- AT1G23650 (uncharacterized protein)
- AT1G23910 (Polyketide cyclase/dehydrase and lipid transport superfamily protein)
- AT1G34510 (Peroxidase superfamily protein)
- AT1G45545 (WEAK CHLOROPLAST MOVEMENT UNDER BLUE LIGHT-like protein (DUF827))
- AT1G49210 (RING/U-box superfamily protein)
- AT1G52640 (Pentatricopeptide repeat (PPR) superfamily protein)
- AT1G53340 (Cysteine/Histidine-rich C1 domain family protein)
- AT1G55290 (2-oxoglutarate (2OG) and Fe(II)-dependent oxygenase superfamily protein)
- AT1G61490 (S-locus lectin protein kinase family protein)
- AT1G62070 (uncharacterized protein)
- AT1G63600 (Receptor-like protein kinase-related family protein)
- AT1G68650 (Uncharacterized protein family (UPF0016))
- AT1G74490 (Protein kinase superfamily protein)
- AT2G04380 (uncharacterized protein)
- AT2G04790 (PTB domain engulfment adapter)
- AT2G04870 (uncharacterized protein)
- AT2G29180 (uncharacterized protein)
- AT2G35730 (Heavy metal transport/detoxification superfamily protein)
- AT2G36210 (SAUR-like auxin-responsive protein family)
- AT2G36885 (translation initiation factor)
- AT2G38830 (Ubiquitin-conjugating enzyme/RWD-like protein)
- AT2G39980 (HXXXD-type acyl-transferase family protein)
- AT3G01730 (uncharacterized protein)
- AT3G04000 (NAD(P)-binding Rossmann-fold superfamily protein)
- AT3G09930 (GDSL-like Lipase/Acylhydrolase superfamily protein)
- AT3G11000 (DCD (Development and Cell Death) domain protein)
- AT3G12540 (ternary complex factor MIP1 leucine-zipper protein (Protein of unknown function, DUF547))
- AT3G13370 (formin-like protein)
- AT3G14580 (Pentatricopeptide repeat (PPR) superfamily protein)
- AT3G15440 (RING/U-box protein)
- AT3G15670 (Late embryogenesis abundant protein (LEA) family protein)
- AT3G23170 (uncharacterized protein)
- AT3G26390 (uncharacterized protein)
- AT3G43670 (Copper amine oxidase family protein)
- AT3G45730 (uncharacterized protein)
- AT3G49160 (pyruvate kinase family protein)
- AT3G49960 (Peroxidase superfamily protein)
- AT3G51750 (uncharacterized protein)
- AT4G02910 (uncharacterized protein)
- AT4G14780 (Protein kinase superfamily protein)
- AT4G25790 (CAP (Cysteine-rich secretory proteins, Antigen 5, and Pathogenesis-related 1 protein) superfamily protein)
- AT4G30320 (CAP (Cysteine-rich secretory proteins, Antigen 5, and Pathogenesis-related 1 protein) superfamily protein)
- AT4G37220 (Cold acclimation protein WCOR413 family)
- AT5G07330 (NFU1 iron-sulfur cluster protein)
- AT5G10040 (uncharacterized protein)
- AT5G13140 (Pollen Ole e 1 allergen and extensin family protein)
- AT5G16920 (Fasciclin-like arabinogalactan family protein)
- AT5G18470 (Curculin-like (mannose-binding) lectin family protein)
- AT5G19800 (hydroxyproline-rich glycoprotein family protein)
- AT5G24880 (chromo domain cec-like protein)
- AT5G38700 (cotton fiber protein)
- AT5G44580 (uncharacterized protein)
- AT5G46450 (Disease resistance protein (TIR-NBS-LRR class) family)
- AT5G54620 (Ankyrin repeat family protein)
- AT5G59400 (PGR5-like A protein)
- AT5G61920 (FLX-like protein)
- AT5G67020 (uncharacterized protein)
- ATS3 (embryo-specific protein 3)
- BOR1 (HCO3- transporter family)
- bZIP48 (basic leucine-zipper 48)
- CCP3 (Serine protease inhibitor (SERPIN) family protein)
- CPK16 (calcium-dependent protein kinase 16)
- CSLC12 (Cellulose-synthase-like C12)
- CYCP4;2 (CYCLIN P4;2)
- CYP78A7 (cytochrome P450, family 78, subfamily A, polypeptide 7)
- DMP1 (transmembrane protein, putative (DUF679 domain membrane protein 1))
- E12A11 (PEBP (phosphatidylethanolamine-binding protein) family protein)
- EXT12 (Proline-rich extensin-like family protein)
- FER1 (ferretin 1)
- FER4 (ferritin 4)
- FLA6 (FASCICLIN-like arabinogalactan 6)
- G3Pp2 (root hair specific 15)
- GUN5 (magnesium-chelatase subunit chlH, chloroplast, putative / Mg-protoporphyrin IX chelatase, putative (CHLH))
- HB21 (homeobox protein 21)
- HEI10 (RING/U-box superfamily protein)
- HEMA1 (Glutamyl-tRNA reductase family protein)
- JAZ8 (jasmonate-zim-domain protein 8)
- LEA4-5 (Late Embryogenesis Abundant 4-5)
- LTP12 (lipid transfer protein 12)
- MAPKKK19 (mitogen-activated protein kinase kinase kinase 19)
- MC6 (metacaspase 6)
- MES15 (methyl esterase 15)
- MRH2 (Armadillo/beta-catenin repeat family protein / kinesin motor family protein)
- MRH6 (Adenine nucleotide alpha hydrolases-like superfamily protein)
- MYB27 (myb domain protein 27)
- MYB78 (myb domain protein 78)
- MYBL2 (MYB-like 2)
- NAP (NAC-like, activated by AP3/PI)
- NRAMP6 (NRAMP metal ion transporter 6)
- OFP3 (ovate family protein 3)
- PERK13 (root hair specific 10)
- PEX11B (peroxin 11B)
- PPa3 (pyrophosphorylase 3)
- PRP1 (proline-rich protein 1)
- QQS (qua-quine starch)
- RHS18 (root hair specific 18)
- RHS19 (root hair specific 19)
- RIC10 (ROP-interactive CRIB motif-containing protein 10)
- RLP52 (receptor like protein 52)
- ROPGEF12 (RHO guanyl-nucleotide exchange factor 12)
- RPP4 (Disease resistance protein (TIR-NBS-LRR class) family)
- SCRL6 (SCR-like 6)
- SUC5 (Major facilitator superfamily protein)
- SULTR1;1 (sulfate transporter 1;1)
- TPR14 (tetratricopeptide repeat (TPR)-containing protein)
- TRM28 (histone-lysine N-methyltransferase SETD1B-like protein)
- UMAMIT29 (nodulin MtN21 /EamA-like transporter family protein)
- UND (Eukaryotic aspartyl protease family protein)
- WAG2 (Protein kinase superfamily protein)
- XTH12 (xyloglucan endotransglucosylase/hydrolase 12)
- XTH13 (xyloglucan endotransglucosylase/hydrolase 13)
- XTH14 (xyloglucan endotransglucosylase/hydrolase 14)
- XTH26 (xyloglucan endotransglucosylase/hydrolase 26)

Authors: Liming Lai and Xijin Ge
Collection: Literature
